Metildigoxin
KEGG drug group DG00191

[Class]
- Cardiovascular agent
- DG01703  Cardiotonic
- DG01698  Cardiac glycoside
- DG01697  Digitalis cardiac glycoside
- DG01653  Antiarrhythmics
- Transporter substrate
- DG01665  ABCB1 substrate

[Members]
- D09847  Metildigoxin (INN); Medigoxin (BAN)
- D02587  Metildigoxin (JP18)  <JP>

[Comment]
- ATC code: C01AA08
